ModelSEED model template for Gram-negative bacteria, version 7. Each reaction is followed by the functional roles that bring it into a model.

NADH + O2 + H+ + Tyramine => H2O + NAD + Dopamine (rxn01716; conditional)
Dopamine + Protocatechuatealdehyde <=> H2O + H+ + (S)-Norlaudanosoline (rxn02858; conditional)
S-Adenosyl-L-methionine + (S)-Norlaudanosoline <=> S-Adenosyl-homocysteine + H+ + (S)-6-O-Methylnorlaudanosoline (rxn03529; conditional)
S-Adenosyl-L-methionine + (S)-6-O-Methylnorlaudanosoline <=> S-Adenosyl-homocysteine + H+ + (S)-Nororientaline (rxn03528; conditional)
NAD + Morphine <=> NADH + H+ + Morphinone (rxn02565; conditional)
NADP + Morphine <=> NADPH + H+ + Morphinone (rxn02566; conditional)
NADPH + 1,2-Dehydroreticuline <=> NADP + (R)-Reticuline (rxn03211; conditional)
NADPH + O2 + H+ + (R)-Reticuline => 2 H2O + NADP + Salutaridine (rxn03212; conditional)
NADP + Salutaridinol <=> NADPH + H+ + Salutaridine (rxn03213; conditional)
Acetyl-CoA + Salutaridinol => CoA + Salutaridinol acetate (rxn03231; conditional)
Salutaridinol acetate <=> Acetate + H+ + Thebaine (rxn11618; gapfilling)
NADP + Codeine <=> NADPH + H+ + Codeinone (rxn03473; conditional)
Codeinone <=> Neopinone (rxn03474; gapfilling)
S-Adenosyl-L-methionine + (S)-3'-Hydroxycoclaurine <=> S-Adenosyl-homocysteine + H+ + (S)-Norreticuline (rxn03527; conditional)
S-Adenosyl-L-methionine + (S)-Norreticuline <=> S-Adenosyl-homocysteine + H+ + (+)-Reticuline (rxn03526; conditional)
O2 + (+)-Reticuline => H2O2 + (S)-Scoulerine (rxn02710; conditional)
NADPH + O2 + H+ + (S)-Scoulerine => 2 H2O + NADP + (S)-Cheilanthifoline (rxn02712; conditional)
NADPH + O2 + H+ + (S)-Cheilanthifoline => 2 H2O + NADP + Stylopine (rxn03206; conditional)
S-Adenosyl-L-methionine + Stylopine <=> S-Adenosyl-homocysteine + (S)-cis-N-methylstylopine (rxn03207; conditional)
NADPH + O2 + (S)-cis-N-methylstylopine => H2O + NADP + Protopine (rxn03215; conditional)
NADPH + O2 + H+ + Protopine => H2O + NADP + 6-Hydroxyprotopine (rxn03214; conditional)
6-Hydroxyprotopine <=> 2 H2O + Dihydrosanguinarine (rxn03216; gapfilling)
NADPH + O2 + H+ + Dihydrosanguinarine => H2O + NADP + 10-Hydroxydihydrosanguinarine (rxn03217; conditional)
S-Adenosyl-L-methionine + 10-Hydroxydihydrosanguinarine <=> S-Adenosyl-homocysteine + H+ + Dihydrochelirubine (rxn03221; conditional)
O2 + H+ + Dihydrochelirubine => H2O2 + Chelirubine (rxn03220; conditional)
NADPH + O2 + H+ + 2 (R)-N-Methylcoclaurine => 2 H2O + NADP + Guattegaumerine (rxn03530; conditional)
S-Adenosyl-L-methionine + N-Norreticuline <=> S-Adenosyl-homocysteine + H+ + (R)-Reticuline (rxn03531; conditional)
Tryptamine + Protoemetine <=> H2O + H+ + Deoxytubulosine (rxn04124; gapfilling)
H2O + Protoemetine <=> Ankorine (rxn04126; gapfilling)
2 NADP + (R)-Canadine <=> 2 NADPH + H+ + Berberine (rxn04955; conditional)
O2 + L-Tyrosine + Tetrahydrobiopterin => L-Dopa + 4a-Hydroxytetrahydrobiopterin (rxn04990; conditional)
NADPH + H+ + N-Demethylnarwedine <=> NADP + Norgalanthamine (rxn12088; gapfilling)
S-Adenosyl-L-methionine + Norgalanthamine <=> S-Adenosyl-homocysteine + H+ + Galantamine (rxn12087; conditional)
S-Adenosyl-L-methionine + Isoandrocymbine <=> S-Adenosyl-homocysteine + H+ + O-Methylandrocymbine (rxn12095; conditional)
S-Adenosyl-L-methionine + Floramultine <=> S-Adenosyl-homocysteine + H+ + Kreysigine (rxn12101; conditional)
O2 + 2 Columbamine => 2 H2O + 2 Berberine (rxn00035; conditional)
2 O2 + H+ + (S)-Canadine => 2 H2O2 + Berberine (rxn02067; conditional)
S-Adenosyl-L-methionine + Columbamine <=> S-Adenosyl-homocysteine + H+ + Palmatine (rxn02641; conditional)
2 NADPH + S-Adenosyl-L-methionine + Palmatine <=> 2 NADP + S-Adenosyl-homocysteine + Corydaline (rxn05008; conditional)
2 O2 + H+ + Isocorypalmine => 2 H2O2 + Columbamine (rxn02642; conditional)
S-Adenosyl-L-methionine + (S)-3'-Hydroxy-N-methylcoclaurine <=> S-Adenosyl-homocysteine + H+ + (+)-Reticuline (rxn02711; conditional)
NADPH + O2 + H+ + (+)-Reticuline => 2 H2O + NADP + (S)-Corytuberine (rxn14005; conditional)
S-Adenosyl-L-methionine + (S)-Corytuberine <=> S-Adenosyl-homocysteine + Magnoflorine (rxn14200; conditional)
S-Adenosyl-L-methionine + (S)-Scoulerine <=> S-Adenosyl-homocysteine + H+ + Isocorypalmine (rxn02713; conditional)
S-Adenosyl-L-methionine + Isocorypalmine <=> S-Adenosyl-homocysteine + H+ + Tetrahydropalmatine (rxn02857; conditional)
2 O2 + H+ + Tetrahydropalmatine => 2 H2O2 + Palmatine (rxn13952; conditional)
NADPH + O2 + (S)-N-Methylcanadine => H2O + NADP + Allocryptopine (rxn02715; conditional)
Dopamine + 4-Hydroxyphenylacetaldehyde <=> H2O + H+ + (S)-Norcoclaurine (rxn02997; conditional)
S-Adenosyl-L-methionine + (S)-Norcoclaurine <=> S-Adenosyl-homocysteine + H+ + (S)-Coclaurine (rxn03472; conditional)
S-Adenosyl-L-methionine + (S)-Coclaurine <=> S-Adenosyl-homocysteine + H+ + (S)-N-Methylcoclaurine (rxn03208; conditional)
NADPH + O2 + H+ + (S)-N-Methylcoclaurine + (R)-N-Methylcoclaurine => 2 H2O + NADP + Berbamunine (rxn03210; conditional)
NADPH + O2 + H+ + Isocorypalmine => 2 H2O + NADP + (S)-Canadine (rxn03051; conditional)
S-Adenosyl-L-methionine + (S)-Canadine <=> S-Adenosyl-homocysteine + (S)-N-Methylcanadine (rxn13993; conditional)
O2 + H+ + Dihydrosanguinarine => H2O2 + Sanguinarine (rxn03218; conditional)
S-Adenosyl-L-methionine + 12-Hydroxychelirubine <=> S-Adenosyl-homocysteine + H+ + Dihydromacarpine (rxn03219; conditional)
O2 + H+ + Dihydromacarpine => H2O2 + Macarpine (rxn03261; conditional)
NADPH + O2 + H+ + Dihydrochelirubine => H2O + NADP + 12-Hydroxychelirubine (rxn03222; conditional)
NADPH + O2 + H+ + (R)-N-Methylcoclaurine + (S)-Coclaurine => 2 H2O + NADP + 2'-Norberbamunine (rxn03525; conditional)
NADPH + O2 + H+ + (S)-N-Methylcoclaurine => H2O + NADP + (S)-3'-Hydroxy-N-methylcoclaurine (rxn03997; conditional)
Secologanin + Dopamine <=> H2O + H+ + Deacetylipecoside (rxn04006; conditional)
Secologanin + Dopamine <=> H2O + H+ + Deacetylisoipecoside (rxn04007; conditional)

These steps belong to the pathway Isoquinoline alkaloid biosynthesis.